Salaam Seizures
Organism: Homo sapiens
Source: DisGeNet, disease

Members (6):
CRH, HSD17B4, POMC, TSC1, TSC2, UPB1